Reaction: 1,3,7-Trimethyluric acid (MNXM1368926) + Methylated-methyl-acceptors (MNXM730257) = theacrine (MNXM9536) + a demethylated methyl acceptor (MNXM96057)
Not balanced or not checked.
Compounds:
- 1,3,7-Trimethyluric acid (MNXM1368926; seedM:cpd15077), C8H10N4O3, charge 0, SMILES CN1C(=O)N(C)C(O)=C2C1=NC(=O)N2C
- Methylated-methyl-acceptors (MNXM730257; seedM:cpd27518), CH3*, charge 0, SMILES [*]C([H])([H])[H]
- theacrine (MNXM9536; chebi:139388), C9H12N4O3, charge 0, SMILES CN1C(=O)C2=C(N(C)C1=O)N(C)C(=O)N2C
- a demethylated methyl acceptor (MNXM96057; metacycM:Demethylated-methyl-acceptors), H4*, charge 0, SMILES [H][*]([H])([H])[H]

The same reaction in each source database:
- ModelSEED: 1,3,7-Trimethyluric acid + Methylated-methyl-acceptors = 1,3,7,9-tetramethylurate + Demethylated-methyl-acceptors

Names: RXN-11549.c

Source identifiers: ModelSEED rxn21931
MetaNetX MNXR176081
